LncRNAs regulate Rho/ROCK signaling in cancer metastasis
LncRNAs regulate the cytoskeleton and related Rho/ROCK signaling in cancer metastasis. Yanyan Tang, et al. Mol Cancer. 2018;17:77. PMC5885413, F3

LncRNAs regulate Rho/ROCK signaling in cancer metastasis. MALAT1 facilitates the metastasis of osteosarcoma though the RhoA/ROCK pathway and can act as ceRNA to inhibit miR-1 by targeting Cdc42, thereby inducing breast cancer cell metastasis. XLOC010623 activates the TIAM1/Rac1 and RhoA/ROCK2 signaling pathways and then increases the expression of vinculin, leading to the migration of adipose tissue–derived stem cells. SchLAH physically inhibits the migration of HCC cells through RhoA and Rac1. MEG3 downregulates Rac1 expression and is linked to primary thyroid cancer with lymph node metastasis. AFAP1-AS1 might promote NPC and HCC metastasis through RhoA/Rac2 signaling. TDRG1 induces RhoC expression and tumor progression in EOC. ABHD11-AS1 can directly bind to RhoC and upregulate the expression of its downstream molecule MMP2, thus increasing the metastatic ability of EOC

Text mining of the figure suggests these Homo sapiens genes: CDC42, RHOA, RAC2, TIAM1, AFAP1-AS1, MEG3, RAC1, TDRG1, BICDL3P, RHOC, MMP2
